UGCG (UDP-glucose ceramide glucosyltransferase)
Signalling relations curated in SPIKE. Organism: Homo sapiens.

Upstream: MYC inhibits (-) UGCG by transcription regulation. MYC putative target genes [Zeller 2006, PMID 17093053]
Interacts with: RTN1 (IP) [PMID 16189514]